protein trapped in endoderm-1
KEGG ortholog K22873
Symbol: TRE1

[Genes in model organisms]
- Drosophila melanogaster (fruit fly): Tre1
